Reactions with no subsystem in Mycoplasmoides pneumoniae M129
Subsystem of OptFlux repository model iJW145, a genome-scale metabolic model of Mycoplasmoides pneumoniae M129. It holds 82 reactions and 17 genes.

1. SINK: L-Threonine[e]
   L-Threonine ⇌ L-Threonine_b  (extra_organism)

2. SINK: L-Leucine[e]
   L-Leucine ⇌ L-Leucine_b  (extra_organism)

3. SINK: L-Arginine[e]
   L-Arginine ⇌ L-Arginine_b  (extra_organism)

4. SINK: L-Cysteine[e]
   L-Cysteine ⇌ L-Cysteine_b  (extra_organism)

5. SINK: Adenine[e]
   Adenine ⇌ Adenine_b  (extra_organism)

6. dGTP:3-phospho-D-glycerate 1-phosphotransferase
   dGTP + 3-Phospho-D-glycerate ⇌ 1,3-Bisphospho-D-glycerate + dGDP  (cytosol)
   Genes: MPN429

7. GTP:3-phospho-D-glycerate 1-phosphotransferase
   3-Phospho-D-glycerate + GTP ⇌ 1,3-Bisphospho-D-glycerate + GDP  (cytosol)
   Genes: MPN429

8. SINK: L-Glutamate[e]
   L-Glutamate ⇌ L-Glutamate_b  (extra_organism)

9. SINK: L-Aspartate[e]
   L-Aspartate ⇌ L-Aspartate_b  (extra_organism)

10. D-Mannitol-1-phosphate:NAD+ 5-oxidoreductase
   D-Mannitol 1-phosphate + NAD+ ⇌ H+ + D-Fructose 6-phosphate + NADH  (cytosol)
   Genes: MPN652

11. SINK: L-Lysine[e]
   L-Lysine ⇌ L-Lysine_b  (extra_organism)

12. SINK: L-Asparagine[e]
   L-Asparagine ⇌ L-Asparagine_b  (extra_organism)

13. phosphatidylcholine avylhydrolase (Mpn)
   Phosphatidylcholine (Mpn) + 2 H2O ⇌ 2 Fatty Acid (Mpn) + sn-Glycero-3-phosphocholine  (cytosol)
   Genes: MPN445

14. SINK: L-Alanine[e]
   L-Alanine ⇌ L-Alanine_b  (extra_organism)

15. SINK: CO2[e]
   CO2 ⇌ CO2_b  (extra_organism)

16. SINK: L-Isoleucine[e]
   L-Isoleucine ⇌ L-Isoleucine_b  (extra_organism)

17. SINK: Glycine[e]
   Glycine ⇌ Glycine_b  (extra_organism)

18. SINK: L-Tryptophan[e]
   L-Tryptophan ⇌ L-Tryptophan_b  (extra_organism)

19. SINK: L-Methionine[e]
   L-Methionine ⇌ L-Methionine_b  (extra_organism)

20. SOURCE: H+[e]
   H+_b ⇌ H+  (extra_organism)

21. SINK: L-Serine[e]
   L-Serine ⇌ L-Serine_b  (extra_organism)

22. SOURCE: Fatty Acid (Mpn) [e]
   Fatty Acid (Mpn)_b ⇌ Fatty Acid (Mpn)  (extra_organism)

23. SOURCE: Water[e]
   H2O_b ⇌ H2O  (extra_organism)

24. SINK: L-Histidine[e]
   L-Histidine ⇌ L-Histidine_b  (extra_organism)

25. SINK: L-Valine[e]
   L-Valine ⇌ L-Valine_b  (extra_organism)

26. SINK: L-Glutamine[e]
   L-Glutamine ⇌ L-Glutamine_b  (extra_organism)

27. NADH oxidase (H2O-forming)
   Oxygen + 2 H+ + 2 NADH ⇌ 2 NAD+ + 2 H2O  (cytosol)
   Genes: MPN394

28. SINK: Orthophosphate[e]
   Orthophosphate ⇌ Orthophosphate_b  (extra_organism)

29. SINK: L-Tyrosine[e]
   L-Tyrosine ⇌ L-Tyrosine_b  (extra_organism)

30. SINK: L-Phenylalanine[e]
   L-Phenylalanine ⇌ L-Phenylalanine_b  (extra_organism)

31. SINK: NH3[e]
   NH3 ⇌ NH3_b  (extra_organism)

32. 2-oxoglutarate dehydrogenase, lipoamidedehydrogenase compone
   NAD+ + Dihydrolipoamide ⇌ H+ + Lipoamide + NADH  (cytosol)
   Genes: MPN390

33. Pyruvate:lipoamide 2-oxidoreductase(decarboxylating andacceptor-acetylating)
   Pyruvate + H+ + Lipoamide → CO2 + S-Acetyldihydrolipoamide  (cytosol)
   Genes: MPN392 and MPN393

34. SINK: Biomass[e]
   Biomass ⇌ Biomass_b  (extra_organism)

35. SINK: L-Proline[e]
   L-Proline ⇌ L-Proline_b  (extra_organism)

36. SINK: Choline[e]
   Choline ⇌ Choline_b  (extra_organism)

37. SOURCE: Pyridoxal[e]
   Pyridoxal_b → Pyridoxal  (extra_organism)

38. apoACP synthesis
   3 L-Methionyl-tRNA(Met) + Glycyl-tRNA(Gly) + 4 L-Glutaminyl-tRNA(Gln) + 12 L-Leucyl-tRNA(Leu) + 3 L-Asparaginyl-tRNA(Asn) + 4 L-Alanyl-tRNA(Ala) + 5 L-Seryl-tRNA(Ser) + 6 L-Aspartyl-tRNA(Asp) + N-Formylmethionyl-tRNA(Met) + L-Histidyl-tRNA(His) + 5 L-Valyl-tRNA(Val) + 5 L-Phenylalanyl-tRNA(Phe) + 2 L-Arginyl-tRNA(Arg) + 199 H2O + L-Threonyl-tRNA(Thr) + 199 ATP + 8 L-Isoleucyl-tRNA(Ile) + L-Prolyl-tRNA(Pro) + 11 L-Lysyl-tRNA(Lys) + 11 L-Glutamyl-tRNA(Glu) → 3 tRNA(Asn) + apoprotein + 11 tRNA(Glu) + tRNA(Thr) + 199 Orthophosphate + 5 tRNA(Val) + 4 tRNA(Ala) + 2 tRNA(Arg) + 199 ADP + 5 tRNA(Ser) + 4 tRNA(Met) + tRNA(Pro) + 8 tRNA(Ile) + 6 tRNA(Asp) + tRNA(His) + 5 tRNA(Phe) + 282 H+ + tRNA(Gly) + 12 tRNA(Leu) + 11 tRNA(Lys) + 4 tRNA(Gln)  (cytosol)

39. SOURCE: Cytidine[e]
   Cytidine_b → Cytidine  (extra_organism)

40. SOURCE: (L)-Ascorbate[e]
   Ascorbate_b → Ascorbate  (extra_organism) Closed in the default model.

41. SINK: Adenosine 3',5'-bisphosphate[i]
   Adenosine 3',5'-bisphosphate → Adenosine 3',5'-bisphosphate_b  (cytosol)

42. CTP:pyruvate O2-phosphotransferase (R)
   H+ + Phosphoenolpyruvate + CDP → CTP + Pyruvate  (cytosol)
   Genes: MPN303

43. RNA synthesis (Mpn)
   18 CTP + 25 UTP + 69 ATP + 40 H2O + 28 GTP → 100 Pyrophosphate + 40 Orthophosphate + 40 H+ + RNA (Mpn) + 40 ADP  (cytosol)
   Genes: MPN516

44. RNA degradation (Mpn)
   RNA (Mpn) + 100 H2O → 29 AMP + 28 GMP + 100 H+ + 18 CMP + 25 UMP  (cytosol)

45. biomass production (Mpn)
   167760 D-Glucose 6-phosphate + 6837 L-Proline + 100 NADPH + 1981 Adenosine + 2489 L-Threonine + 148168 phosphatidic acid (Mpn) + 9318 L-Aspartate + 3913 L-Arginine + 16049 Protein (Mpn) + 67 L-Cysteine + 100 Pyridoxal phosphate + 100 Thiamin diphosphate + 5122 L-Phenylalanine + 1864 L-Tryptophan + 41537 Orthophosphate + 9824 L-Alanine + 100 5-Formyltetrahydrofolate + 2793 L-Valine + 1681 DNA (Mpn) + 294 L-Glutamine + 18651 L-Glutamate + 100 CoA + 1370 L-Methionine + 2015 RNA (Mpn) + 100 NADP+ + 54 L-Asparagine + 63702 glycolipid (Mpn) + 100 S-Adenosyl-L-methionine + 1858 L-Isoleucine + 1741 L-Lysine + 100 FAD + 1366 L-Tyrosine + 2422 L-Histidine + 3 acyl carrier protein + 1657 Guanosine + 2541 Uridine + 21313 L-Leucine + 100 CDPcholine + 503 Cytidine + 3202 L-Serine + 1242 Thymidine + 9220 Glycine → 1000000 Biomass  (cytosol)

46. SOURCE: Guanine[e]
   Guanine_b → Guanine  (extra_organism)

47. SOURCE: D-Ribose[e]
   D-Ribose_b → D-Ribose  (extra_organism)

48. SOURCE: Folic Acid[e]
   Folic acid_b → Folic acid  (extra_organism)

49. Adenosine 3',5'-bisphosphate 3'(2')-phosphohydrolase
   Adenosine 3',5'-bisphosphate + H2O → AMP + Orthophosphate  (cytosol)

50. SOURCE: Thiamine[e]
   Thiamin_b → Thiamin  (extra_organism)

51. Glycerone phosphate phosphohydrolase (alkaline optimum)
   Dihydroxyacetone phosphate + H2O → Glycerone + Orthophosphate  (cytosol)

52. glycolipid synthesis (Mpn)
   3 UDP-D-galactose + 3 UDPglucose + Diacylglycerol (Mpn) → 6 UDP + 6 H+ + glycolipid (Mpn)  (cytosol)
   Genes: MPN483

53. SOURCE: Glucose[e]
   D-Glucose_b → D-Glucose  (extra_organism)

54. atp consumption proxy
   ATP + H2O → Orthophosphate + H+ + ADP  (cytosol)

55. SOURCE: Uracil[e]
   Uracil_b → Uracil  (extra_organism)

56. SOURCE: Oxygen[e]
   Oxygen_b → Oxygen  (extra_organism)

57. SINK: NADP+[i]
   NADP+ → NADP+_b  (cytosol)

58. SOURCE: Riboflavin[e]
   Riboflavin_b → Riboflavin  (extra_organism)

59. SOURCE: Glycerol[e]
   Glycerol_b → Glycerol  (extra_organism)

60. SINK: L-homocysteine[e]
   L-Homocysteine → L-Homocysteine_b  (extra_organism)

61. UTP:pyruvate O2-phosphotransferase (R)
   UDP + H+ + Phosphoenolpyruvate → UTP + Pyruvate  (cytosol)
   Genes: MPN303

62. SOURCE: Pantetheine[e]
   Pantetheine_b → Pantetheine  (extra_organism)

63. SOURCE: Mannitol[e]
   Mannitol_b → Mannitol  (extra_organism) Closed in the default model.

64. SOURCE: Thymine[e]
   Thymine_b → Thymine  (extra_organism)

65. SOURCE: sn-Glycerol 3-phosphate[e]
   sn-Glycerol 3-phosphate_b → sn-Glycerol 3-phosphate  (extra_organism)

66. SOURCE: D-Mannose[e]
   D-Mannose_b → D-Mannose  (extra_organism) Closed in the default model.

67. Protein synthesis  (Mpn)
   3 L-Cysteinyl-tRNA(Cys) + 5 L-Methionyl-tRNA(Met) + 21 Glycyl-tRNA(Gly) + 17 L-Glutaminyl-tRNA(Gln) + 29 L-Leucyl-tRNA(Leu) + 3 L-Tryptophanyl-tRNA(Trp) + 20 L-Asparaginyl-tRNA(Asn) + 27 L-Alanyl-tRNA(Ala) + 21 L-Seryl-tRNA(Ser) + 18 L-Aspartyl-tRNA(Asp) + N-Formylmethionyl-tRNA(Met) + 6 L-Histidyl-tRNA(His) + 25 L-Valyl-tRNA(Val) + 15 L-Phenylalanyl-tRNA(Phe) + 13 L-Arginyl-tRNA(Arg) + 482 H2O + 21 L-Threonyl-tRNA(Thr) + 826 ATP + 22 L-Isoleucyl-tRNA(Ile) + 14 L-Prolyl-tRNA(Pro) + 32 L-Lysyl-tRNA(Lys) + 22 L-Glutamyl-tRNA(Glu) + 10 L-Tyrosyl-tRNA(Tyr) → 20 tRNA(Asn) + Formate + 826 ADP + 21 tRNA(Ser) + 10 tRNA(Tyr) + 18 tRNA(Asp) + 6 tRNA(His) + Protein (Mpn) + 826 H+ + 21 tRNA(Gly) + 29 tRNA(Leu) + 17 tRNA(Gln) + 3 tRNA(Trp) + 22 tRNA(Glu) + 21 tRNA(Thr) + 25 tRNA(Val) + 826 Orthophosphate + 13 tRNA(Arg) + 27 tRNA(Ala) + 14 tRNA(Pro) + 6 tRNA(Met) + 22 tRNA(Ile) + 3 tRNA(Cys) + 15 tRNA(Phe) + 32 tRNA(Lys)  (cytosol)

68. Formate:NAD+ oxidoreductase
   Formate + NAD+ ⇌ NADH + CO2  (cytosol)

69. DnaK catalyzed protein folding (Mpn)
   Protein (Mpn) + ATP + H2O → Orthophosphate + H+ + ADP + DnaK-folded protein (Mpn)  (cytosol)
   Genes: MPN434 and MPN002 and MPN120

70. protein degradation (Mpn)
   Protein (Mpn) + 688 ATP + 1032 H2O → 22 L-Isoleucine + 14 L-Proline + 32 L-Lysine + 688 ADP + 10 L-Tyrosine + 21 L-Threonine + 6 L-Histidine + 18 L-Aspartate + 13 L-Arginine + 3 L-Cysteine + 688 H+ + 29 L-Leucine + 3 L-Tryptophan + 15 L-Phenylalanine + 688 Orthophosphate + 27 L-Alanine + 25 L-Valine + 17 L-Glutamine + 22 L-Glutamate + 21 L-Serine + 6 L-Methionine + 20 L-Asparagine + 21 Glycine  (cytosol)

71. GroEL catalyzed protein folding (Mpn)
   Protein (Mpn) + 7 ATP + 7 H2O → 7 Orthophosphate + GroEL-folded protein (Mpn) + 7 H+ + 7 ADP  (cytosol)
   Genes: MPN573 and MPN574

72. DNA synthesis (Mpn)
   30 dATP + 30 dTTP + 20 dCTP + 140 ATP + 20 dGTP + 140 H2O → 100 Pyrophosphate + 140 Orthophosphate + 140 H+ + DNA (Mpn) + 140 ADP  (cytosol)
   Genes: MPN034 and MPN378

73. SOURCE: Phosphatidylcholine (Mpn)
   Phosphatidylcholine (Mpn)_b → Phosphatidylcholine (Mpn)  (extra_organism) Closed in the default model.

74. SINK: Acetate[e]
   Acetate → Acetate_b  (extra_organism)

75. dUMP + H2O >=< Deoxyuridine + Orthophosphate
   dUMP + H2O → Orthophosphate + Deoxyuridine  (cytosol)

76. SINK: 5mcDNA (Mpn)
   5mcDNA (Mpn) → 5mcDNA (Mpn)_b  (cytosol)

77. SINK: H2O2[e]
   H2O2 → H2O2_b  (extra_organism)

78. SOURCE: dCytidine[e]
   Deoxycytidine_b → Deoxycytidine  (extra_organism)

79. SINK: (S)-Lactate[e]
   (S)-Lactate → (S)-Lactate_b  (extra_organism)

80. SOURCE: Nicotinate[e]
   Nicotinate_b → Nicotinate  (extra_organism)

81. SINK: L-Ornithine[e]
   L-Ornithine → L-Ornithine_b  (extra_organism) Closed in the default model.

82. SOURCE: D-Fructose[e]
   D-Fructose_b → D-Fructose  (extra_organism) Closed in the default model.